Cell cycle arrest in plants: what distinguishes quiescence, dormancy and differentiated G1?
Cell cycle arrest in plants: what distinguishes quiescence, dormancy and differentiated G1?. Yazhini Velappan, et al. Ann Bot. 2017 Oct;120(4):495-509. PMC5737280, F1

Canonical cell cycle regulation in plants. The cell cycle comprises four principal phases: DNA synthesis (S), mitosis (M) and two intervening gap phases (G1, G2), plus a theoretical quiescent phase (G0). Growth-promoting factors promote formation of the CYCD/CDKA complex, which, when activated by CDKF and CDKD in association with CYCH (CAK pathway), causes phosphorylation of RBR, thus activating the E2F/DP complex, which encourages the transcription necessary to cause G1/S transition. CYCAs are synthesized during the S phase, which, in complex with CDKAs, promotes transition to G2. CYCA/B in complex with CDKA and CDKB under the regulation of the CAK pathway acts at the G2/M check-point to regulate G2/M transition. WEE1 kinase suppresses the G2/M transition in response to DNA damage. In the absence of growth-promoting conditions, cells restrict growth in G0 but resume growth when favourable conditions become available. Differentiated and/or senescent G0 cells are rarely capable of re-entering the cell cycle. In animals, it has been proposed that cells can only enter G0 prior to the restriction point (R), but after passing R are committed to the cell cycle; as yet the evidence for this restriction point is lacking in plants. Mitotic inhibitors are capable of inactivating the CYC/CDK complexes by stimulating CKIs like KRP, causing cell cycle arrest at the check-points. KRP can be inactivated by CDKB kinase activity, causing an increase in CDK activity during mitosis. + and – indicate promotion and inhibition of the pathways, respectively. For simplification, P indicates either ATP (when it is used as substrate) or phosphate (when it is linked to a molecule). CDKs, cyclin-dependent kinases; CYCs, cyclins; CKI, cyclin-dependent kinase inhibitor; KRP, kip-related proteins; RBR, retinoblastoma-related protein.
